MNXR166630: R09547

Reaction: germacra-1(10),4,11(13)-trien-12-oate (MNXM1830) + 2 H(+) (MNXM1) + NADPH (MNXM738702) = germacra-1(10),4,11(13)-trien-12-al (MNXM2678) + NADP(+) (MNXM5) + H2O (WATER)
Mass and charge balanced.
Compounds:
- germacra-1(10),4,11(13)-trien-12-oate (MNXM1830; chebi:61301), C15H21O2, charge -1, SMILES C=C(C(=O)[O-])[C@H]1C/C=C(\C)CC/C=C(\C)CC1
- H(+) (MNXM1; mnx:PROTON), H, charge 1, SMILES [H+]
- NADPH (MNXM738702; chebi:57783), C21H26N7O17P3, charge -4, SMILES NC(=O)C1=CN([C@@H]2O[C@H](COP(=O)([O-])OP(=O)([O-])OC[C@H]3O[C@@H](N4C=NC5=C4N=CN=C5N)[C@H](OP(=O)([O-])[O-])[C@@H]3O)[C@@H](O)[C@H]2O)C=CC1
- germacra-1(10),4,11(13)-trien-12-al (MNXM2678; chebi:62091), C15H22O, charge 0, SMILES C=C(C=O)[C@H]1C/C=C(\C)CC/C=C(\C)CC1
- NADP(+) (MNXM5; chebi:58349), C21H25N7O17P3, charge -3, SMILES NC(=O)C1=CC=C[N+]([C@@H]2O[C@H](COP(=O)([O-])OP(=O)([O-])OC[C@H]3O[C@@H](N4C=NC5=C4N=CN=C5N)[C@H](OP(=O)([O-])[O-])[C@@H]3O)[C@@H](O)[C@H]2O)=C1
- H2O (WATER; mnx:WATER), H2O, charge 0, SMILES [H]O[H]
EC numbers: 1.1.1.314 (Transferred entry: 1.14.14.95)

The same reaction in each source database:
- ModelSEED rxn16389 (R09547; germacra-1(10),4,11(13)-trien-12-ol:NADP+ oxidoreductase; germacrene A alcohol dehydrogenase): H2O + NADP + Germacra-1(10),4,11(13)-trien-12-al = NADPH + 2 H+ + Germacrene A acid
